# MFGE8
Organism: Homo sapiens
Protein name: Lactadherin

Receptors in cell-cell communication lists:
1. ITGAV (Integrin alpha-V): listed by CellTalkDB, Cellinker (via LIANA), ConnectomeDB2025, EMBRACE (via LIANA), LIANA consensus, LRdb, NicheNet v2, OmniPath ligrecextra, Ramilowski 2015, connectomeDB2020, iTALK; secreted ligand; literature supported; PMID 26198319, 32196115, 24441829, 17620600
2. ITGB3 (Integrin beta-3): listed by CellTalkDB, Cellinker (via LIANA), ConnectomeDB2025, EMBRACE (via LIANA), LIANA consensus, LRdb, NicheNet v2, OmniPath ligrecextra, Ramilowski 2015, connectomeDB2020, iTALK; secreted ligand; literature supported; PMID 24441829
3. PDGFRB (Platelet-derived growth factor receptor beta): listed by CellTalkDB, Cellinker (via LIANA), EMBRACE (via LIANA), LIANA consensus, LRdb, NicheNet v2, OmniPath ligrecextra, Ramilowski 2015, connectomeDB2020, iTALK; secreted ligand; literature supported; PMID 21868707
4. ITGB5 (Integrin beta-5): listed by Cellinker (via LIANA), ConnectomeDB2025, LIANA consensus, NicheNet v2; inferred from the human pair; PMID 17620600
5. H3BM21: listed by OmniPath ligrecextra
6. ITGA8 (Integrin alpha-8): listed by ConnectomeDB2025; inferred from the human pair; PMID 27092791
7. ITGAV+ITGB3: listed by Baccin 2019 (via LIANA)
8. ITGAV+ITGB5: listed by Baccin 2019 (via LIANA)
9. ITGB1 (Integrin beta-1): listed by ConnectomeDB2025; inferred from the human pair; PMID 27092791, 34041925